edi (ZFIN:ZDB-GENE-070117-2035)
GO-CAM causal activity model. Organism: Danio rerio.

Annotated activities:
- ZDB-GENE-070117-2035 acts causally upstream of or within developmental pigmentation [PMID 9007256]
- ZDB-GENE-070117-2035 acts causally upstream of or within pteridine biosynthetic process [PMID 9007257]